Reaction: S-adenosyl-L-methionine:uroporphyrinogen-III C-methyltransferase
KEGG reaction R03194

## Equation
2 S-Adenosyl-L-methionine + Uroporphyrinogen III <=> 2 S-Adenosyl-L-homocysteine + Precorrin 2

## Compounds
  S-Adenosyl-L-methionine (C00019, C15H22N6O5S)
  S-Adenosyl-L-homocysteine (C00021, C14H20N6O5S)
  Uroporphyrinogen III (C01051, C40H44N4O16)
  Precorrin 2 (C02463, C42H48N4O16)

## Substrate-product pairs
  S-Adenosyl-L-methionine / S-Adenosyl-L-homocysteine (RC00003)
  Uroporphyrinogen III / Precorrin 2 (RC00871)

## Pathways
  Porphyrin metabolism (map00860)
  Metabolic pathways (map01100)
  Biosynthesis of secondary metabolites (map01110)
  Microbial metabolism in diverse environments (map01120)
  Biosynthesis of cofactors (map01240)

## Modules
  Siroheme biosynthesis, glutamyl-tRNA => siroheme (M00846)
  Cobalamin biosynthesis, anaerobic, uroporphyrinogen III => sirohydrochlorin => cobyrinate a,c-diamide (M00924)
  Cobalamin biosynthesis, aerobic, uroporphyrinogen III => precorrin 2 => cobyrinate a,c-diamide (M00925)

## Enzymes
  uroporphyrinogen-III C-methyltransferase (EC 2.1.1.107)

## Orthologs
  uroporphyrin-III C-methyltransferase (MET1, K00589): budding yeast MET1
  uroporphyrin-III C-methyltransferase / precorrin-2 dehydrogenase / sirohydrochlorin ferrochelatase (cysG, K02302): E. coli cysG
  uroporphyrin-III C-methyltransferase (cobA, K02303): Arabidopsis UPM1
  uroporphyrin-III C-methyltransferase (hemX, K02496): E. coli hemX
  uroporphyrinogen III methyltransferase / synthase (cobA-hemD, K13542)
  uroporphyrinogen III methyltransferase / synthase (hemDX, K13543)

## Comment
  multifunctional enzyme: siroheme synthase: uroporphyrinogen III methyltransferase (R03194+R03947+R02864)
  subsequently R03947
  two-step reaction (R07237+R07238)

## Cross-references
  RHEA: 32462
